MNXR147853: serine-ethanolaminephosphate phosphodiesterase

Reaction: L-serine-phosphoethanolamine + H2O = phosphoethanolamine + H(+) + serine
Mass and charge balanced.
Compounds:
- L-serine-phosphoethanolamine (MNXM114273; chebi:57804), C5H13N2O6P, charge 0, SMILES [NH3+]CCOP(=O)([O-])OC[C@H]([NH3+])C(=O)[O-]
- H2O (WATER; mnx:WATER), H2O, charge 0, SMILES [H]O[H]
- phosphoethanolamine (MNXM187; chebi:58190), C2H7NO4P, charge -1, SMILES [NH3+]CCOP(=O)([O-])[O-]
- H(+) (MNXM1; mnx:PROTON), H, charge 1, SMILES [H+]
- serine (MNXM737786; chebi:17822), C3H7NO3, charge 0, SMILES NC(CO)C(=O)O
EC numbers: 3.1.4.13 (serine-ethanolaminephosphate phosphodiesterase)

The same reaction in each source database:
- MetaCyc 3.1.4.13-RXN: a serine phosphoethanolamine + H2O => O-phosphoethanolamine + D-or-L-serine + H+
- ModelSEED rxn41645: H2O + CPD-538 = H+ + Phosphoethanolamine + Serines
